hydrogen peroxide-dependent heme synthase
Rhea reaction RHEA:56516

Enzyme classification: EC 1.3.98.5, hydrogen peroxide-dependent heme synthase
Equation: Fe-coproporphyrin III + 2 H2O2 + 2 H(+) = heme b + 2 CO2 + 4 H2O
Left side:
- Fe-coproporphyrin III [Fe-coproporphyrin III(4−)]: CHEBI:68438; formula C36H32FeN4O8, charge -4; SMILES CC1=C(CCC(=O)[O-])C2=[N+]3C1=Cc1c(CCC(=O)[O-])c(C)c4n1[Fe-2]31n3c(c(C)c(CCC(=O)[O-])c3=CC3=[N+]1C(=C4)C(C)=C3CCC(=O)[O-])=C2
- 2 x H2O2 [hydrogen peroxide]: CHEBI:16240; formula H2O2, charge 0; SMILES OO
- 2 x H(+) [hydron]: CHEBI:15378; formula H, charge 1; SMILES [H+]
Right side:
- heme b [ferroheme b(2−)]: CHEBI:60344; formula C34H30FeN4O4, charge -2; SMILES C=CC1=C(C)C2=Cc3c(C=C)c(C)c4n3[Fe-2]35n6c(c(C)c(CCC(=O)[O-])c6=CC6=[N+]3C(=C4)C(C)=C6CCC(=O)[O-])=CC1=[N+]25
- 2 x CO2 [carbon dioxide]: CHEBI:16526; formula CO2, charge 0; SMILES O=C=O
- 4 x H2O [water]: CHEBI:15377; formula H2O, charge 0; SMILES O
Reaction SMILES (left to right): CC1=C2/C=C3/C(C)=C(CCC(=O)[O-])C4=[N+]3[Fe-2]35N2C(=C1CCC(=O)[O-])/C=C1/C(C)=C(CCC(=O)[O-])C(=[N+]13)/C=C1/C(C)=C(CCC(=O)[O-])C(=C4)N15.[H]OO[H].[H]OO[H].[H+].[H+]>>C=CC1=C(C)/C2=C/C3=C(C=C)C(C)=C4/C=C5/C(C)=C(CCC(=O)[O-])C6=[N+]5[Fe-2]5(N43)N3C(=C6)C(CCC(=O)[O-])=C(C)/C3=C/C1=[N+]25.O=C=O.O=C=O.[H]O[H].[H]O[H].[H]O[H].[H]O[H]
Status: approved, chemically balanced.
Cross-references: MetaCyc RXN-17519; KEGG R11522
Comment: Multi-step reaction: RHEA:57940 and RHEA:57944

Enzymes curated in Swiss-Prot (58 proteins, 58 organisms):
- Geobacillus stearothermophilus (strain DSM 13240 / CIP 106956 / 10): chdC, Coproheme decarboxylase (A0A0K2H9D8; physiological direction left-to-right; experimental; PMID:27936663)
- Listeria monocytogenes serovar 1/2a (strain ATCC BAA-679 / EGD-e): chdC, Coproheme decarboxylase (Q8Y5F1; physiological direction left-to-right; experimental; PMID:27758026, PMID:29536725, PMID:31423350)
- Mycobacterium tuberculosis (strain ATCC 25618 / H37Rv): chdC, Coproheme decarboxylase (P9WL45; physiological direction left-to-right; experimental; PMID:25646457)
- Staphylococcus aureus (strain NCTC 8325 / PS 47): chdC, Coproheme decarboxylase (Q2G0J1; physiological direction left-to-right; experimental; PMID:25908396)
- Staphylococcus aureus (strain Newman): chdC, Coproheme decarboxylase (A6QEP0; physiological direction left-to-right; experimental; PMID:26083961, PMID:27936663, PMID:27982566)
- Bacillus anthracis: chdC, Coproheme decarboxylase (Q81JR3; physiological direction left-to-right; by sequence model)
- Bacillus anthracis (strain A0248): chdC, Coproheme decarboxylase (C3P2E9; physiological direction left-to-right; by sequence model)
- Bacillus anthracis (strain CDC 684 / NRRL 3495): chdC, Coproheme decarboxylase (C3LFR7; physiological direction left-to-right; by sequence model)
- Bacillus cereus (strain 03BB102): chdC, Coproheme decarboxylase (C1EQ58; physiological direction left-to-right; by sequence model)
- Bacillus cereus (strain AH187): chdC, Coproheme decarboxylase (B7HYE9; physiological direction left-to-right; by sequence model)
- Bacillus cereus (strain AH820): chdC, Coproheme decarboxylase (B7JHL3; physiological direction left-to-right; by sequence model)
- Bacillus cereus (strain ATCC 10987 / NRS 248): chdC, Coproheme decarboxylase (Q72X61; physiological direction left-to-right; by sequence model)
- Bacillus cereus (strain ATCC 14579 / DSM 31 / CCUG 7414 / JCM 2152 / NBRC 15305 / NCIMB 9373 / NCTC 2599 / NRRL B-3711): chdC, Coproheme decarboxylase (Q814N7; physiological direction left-to-right; by sequence model)
- Bacillus cereus (strain B4264): chdC, Coproheme decarboxylase (B7HG50; physiological direction left-to-right; by sequence model)
- Bacillus cereus (strain G9842): chdC, Coproheme decarboxylase (B7IRR8; physiological direction left-to-right; by sequence model)
- Bacillus cereus (strain Q1): chdC, Coproheme decarboxylase (B9IS21; physiological direction left-to-right; by sequence model)
- Bacillus cereus (strain ZK / E33L): chdC, Coproheme decarboxylase (Q630L2; physiological direction left-to-right; by sequence model)
- Bacillus cytotoxicus (strain DSM 22905 / CIP 110041 / 391-98 / NVH 391-98): chdC, Coproheme decarboxylase (A7GVD5; physiological direction left-to-right; by sequence model)
- Bacillus licheniformis (strain ATCC 14580 / DSM 13 / JCM 2505 / CCUG 7422 / NBRC 12200 / NCIMB 9375 / NCTC 10341 / NRRL NRS-1264 / Gibson 46): chdC, Coproheme decarboxylase (Q65DQ3; physiological direction left-to-right; by sequence model)
- Bacillus mycoides (strain KBAB4) (Bacillus weihenstephanensis): chdC, Coproheme decarboxylase (A9VSI0; physiological direction left-to-right; by sequence model)
- Bacillus subtilis (strain 168): chdC, Coproheme decarboxylase (P39645; physiological direction left-to-right; by sequence model)
- Bacillus thuringiensis (strain Al Hakam): chdC, Coproheme decarboxylase (A0RLH0; physiological direction left-to-right; by sequence model)
- Bacillus thuringiensis subsp. konkukian (strain 97-27): chdC, Coproheme decarboxylase (Q6HAP7; physiological direction left-to-right; by sequence model)
- Bacillus velezensis (strain DSM 23117 / BGSC 10A6 / LMG 26770 / FZB42) (Bacillus amyloliquefaciens subsp. plantarum): chdC, Coproheme decarboxylase (A7Z9Y9; physiological direction left-to-right; by sequence model)
- Cutibacterium acnes (strain DSM 16379 / KPA171202) (Propionibacterium acnes): PPA0308, Coproporphyrin-dependent heme b biosynthesis bifunctional protein (P0DTW0; physiological direction left-to-right; by similarity)
- Geobacillus kaustophilus (strain HTA426): chdC, Coproheme decarboxylase (Q5KUD5; physiological direction left-to-right; by sequence model)
- Geobacillus sp. (strain WCH70): chdC, Coproheme decarboxylase (C5D9S7; physiological direction left-to-right; by sequence model)
- Geobacillus thermodenitrificans (strain NG80-2): chdC, Coproheme decarboxylase (A4ITP5; physiological direction left-to-right; by sequence model)
- Halalkalibacterium halodurans (strain ATCC BAA-125 / DSM 18197 / FERM 7344 / JCM 9153 / C-125) (Bacillus halodurans): chdC, Coproheme decarboxylase (Q9K6A4; physiological direction left-to-right; by sequence model)
- Listeria innocua serovar 6a (strain ATCC BAA-680 / CLIP 11262): chdC, Coproheme decarboxylase (Q929Q6; physiological direction left-to-right; by sequence model)
- Listeria monocytogenes serotype 4a (strain HCC23): chdC, Coproheme decarboxylase (B8DH02; physiological direction left-to-right; by sequence model)
- Listeria monocytogenes serotype 4b (strain CLIP80459): chdC, Coproheme decarboxylase (C1KX66; physiological direction left-to-right; by sequence model)
- Listeria monocytogenes serotype 4b (strain F2365): chdC, Coproheme decarboxylase (Q71XQ0; physiological direction left-to-right; by sequence model)
- Listeria welshimeri serovar 6b (strain ATCC 35897 / DSM 20650 / CCUG 15529 / CIP 8149 / NCTC 11857 / SLCC 5334 / V8): chdC, Coproheme decarboxylase (A0AKL8; physiological direction left-to-right; by sequence model)
- Mycobacterium tuberculosis (strain CDC 1551 / Oshkosh): chdC, Coproheme decarboxylase (P9WL44; physiological direction left-to-right; by sequence model)
- Mycolicibacterium smegmatis (strain ATCC 700084 / mc(2)155) (Mycobacterium smegmatis): chdC, Coproheme decarboxylase (A0QW25; physiological direction left-to-right; by sequence model)
- Oceanobacillus iheyensis (strain DSM 14371 / CIP 107618 / JCM 11309 / KCTC 3954 / HTE831): chdC, Coproheme decarboxylase (Q8EM37; physiological direction left-to-right; by sequence model)
- Shouchella clausii (strain KSM-K16) (Alkalihalobacillus clausii): chdC, Coproheme decarboxylase (Q5WB17; physiological direction left-to-right; by sequence model)
- Staphylococcus aureus (strain COL): chdC, Coproheme decarboxylase (Q5HI89; physiological direction left-to-right; by sequence model)
- Staphylococcus aureus (strain JH1): chdC, Coproheme decarboxylase (A6TZ65; physiological direction left-to-right; by sequence model)
- Staphylococcus aureus (strain JH9): chdC, Coproheme decarboxylase (A5IQE1; physiological direction left-to-right; by sequence model)
- Staphylococcus aureus (strain MRSA252): chdC, Coproheme decarboxylase (Q6GJ81; physiological direction left-to-right; by sequence model)
- Staphylococcus aureus (strain MSSA476): chdC, Coproheme decarboxylase (Q6GBP9; physiological direction left-to-right; by sequence model)
- Staphylococcus aureus (strain MW2): chdC, Coproheme decarboxylase (Q8NXW5; physiological direction left-to-right; by sequence model)
- Staphylococcus aureus (strain Mu3 / ATCC 700698): chdC, Coproheme decarboxylase (A7WZ30; physiological direction left-to-right; by sequence model)
- Staphylococcus aureus (strain Mu50 / ATCC 700699): chdC, Coproheme decarboxylase (Q99W24; physiological direction left-to-right; by sequence model)
- Staphylococcus aureus (strain N315): chdC, Coproheme decarboxylase (Q7A759; physiological direction left-to-right; by sequence model)
- Staphylococcus aureus (strain USA300 / TCH1516): chdC, Coproheme decarboxylase (A8YZT4; physiological direction left-to-right; by sequence model)
- Staphylococcus aureus (strain USA300): chdC, Coproheme decarboxylase (Q2FJ56; physiological direction left-to-right; by sequence model)
- Staphylococcus aureus (strain bovine RF122 / ET3-1): chdC, Coproheme decarboxylase (Q2YS77; physiological direction left-to-right; by sequence model)
- Staphylococcus carnosus (strain TM300): chdC, Coproheme decarboxylase (B9DKR5; physiological direction left-to-right; by sequence model)
- Staphylococcus epidermidis (strain ATCC 12228 / FDA PCI 1200): chdC, Coproheme decarboxylase (Q8CTQ2; physiological direction left-to-right; by sequence model)
- Staphylococcus epidermidis (strain ATCC 35984 / DSM 28319 / BCRC 17069 / CCUG 31568 / BM 3577 / RP62A): chdC, Coproheme decarboxylase (Q5HRF8; physiological direction left-to-right; by sequence model)
- Staphylococcus haemolyticus (strain JCSC1435): chdC, Coproheme decarboxylase (Q4L3R3; physiological direction left-to-right; by sequence model)
- Staphylococcus saprophyticus subsp. saprophyticus (strain ATCC 15305 / DSM 20229 / NCIMB 8711 / NCTC 7292 / S-41): chdC, Coproheme decarboxylase (Q49VE0; physiological direction left-to-right; by sequence model)
- Streptomyces coelicolor (strain ATCC BAA-471 / A3(2) / M145): chdC, Coproheme decarboxylase (O69830; physiological direction left-to-right; by sequence model)
- Thermus thermophilus (strain ATCC 27634 / DSM 579 / HB8): chdC, Coproheme decarboxylase (Q5SHL6; physiological direction left-to-right; by sequence model)
- Thermus thermophilus (strain ATCC BAA-163 / DSM 7039 / HB27): chdC, Coproheme decarboxylase (Q72HY0; physiological direction left-to-right; by sequence model)

Literature: PMID:25646457, PMID:27936663, PMID:27597779, PMID:27982566, PMID:26858461, PMID:20543190, PMID:25711532, PMID:26083961, PMID:27758026
